Glycine biosynthesis in Thermobifida fusca (strain YX)

Class: Amino-acid biosynthesis

Sub-pathway: glycine from L-serine
Step 1 of 1: Serine hydroxymethyltransferase, gene glyA (Tfu_2353), UniProt Q47MD6, EC 2.1.2.1
  (6R)-5,10-methylene-5,6,7,8-tetrahydrofolate + glycine + H2O = (6S)-5,6,7,8-tetrahydrofolate + L-serine [RHEA:15481]
  Cofactors: pyridoxal 5'-phosphate
  Location: Cytoplasm
  Evidence for the pathway: by sequence model
